Reaction: 2-Oxoglutarate + N2-Succinyl-L-ornithine <-> L-Glutamate + N2-Succinyl-L-glutamate 5-semialdehyde (SABIO-RK)